FAM193B (Homo sapiens): relations recorded in Comparative Toxicogenomics Database

FAM193B is affected by (+)-catechin [PMID 24763279]; 17beta-estradiol [PMID 31614463, 35192832]; 2-palmitoylglycerol [PMID 37199045]; N(alpha)-methyl-L-tryptophan [PMID 31054353]; aflatoxin B1 [PMID 27153756]; aristolochic acid A [PMID 33212167]; benzo[a]pyrene [PMID 27901495]; bisphenol A [PMID 31601247]; coumarin [PMID 35688186]; cyclosporin A [PMID 20106945]; fulvestrant [PMID 31601247]; methylmercury chloride [PMID 28001369]; ozone [PMID 35430440]; quercetin [PMID 21632981]; sunitinib [PMID 31533062]; valproic acid [PMID 29154799].